Automatic matches of the figure's words to Homo sapiens gene names (unchecked): PDK1, INPP4B, PTEN, RHEB

Caption: Diagram of the phosphatidylinositol 3-kinase signaling pathway. Tumor promoters and suppressors are labeled in pink and blue, respectively. Nodes targeted by drugs in clinical development are shown in red. AMPK, AMP-activated protein kinase; GPCR, G-protein-coupled receptor; GSK3, glycogen synthase kinase 3; INPP4B, inositol polyphosphate-4-phosphatase, type II; LKB1, liver kinase B1; PDK1, phosphoinositide-dependent kinase 1; PI3K, phosphatidylinositol 3-kinase; PIP1, phosphatidylinositol monophosphate; PIP2, phosphatidylinositol 4,5-bisphosphate; PIP3, phosphatidylinositol 3,4,5-trisphosphate; PTEN, phosphatase and tensin homolog; RTK, receptor tyrosine kinase.
Paper: Mutations in the phosphatidylinositol 3-kinase pathway: role in tumor progression and therapeutic implications in breast cancer. Todd W Miller, et al. Breast Cancer Res. 2011;13(6):224-224. PMC3315683, F1
Pathway figure: Phosphatidylinositol 3-kinase signaling pathway
